yugJ
Bacillus subtilis 168, DBTBS 4.1

Genes
Genes Synonyms Direction Genome position Function COG ID
yugJ
- 3223471..3224634 COG1979C

Operon evidence: Genome analysis
Reference: Oudega B, et al. (1997), Genbank Z93934

Promoters

No Data

Terminator

Terminator sequence Absolute position Position from stop codon Free energy [kcal/mol] Downstream of
AAAAGGGGAAATAGCCGTTTGGCTGCTTCCCTTTTTCTTTTTTGTC
     >>>>>>>>>>>    <<<<<<<<<<<
3223439..3223464
7..32
-17.2
yugJ
